Disease: Choriocarcinoma
KEGG disease H00028
Category: Cancer

Gestational choriocarcinoma is a highly malignant epithelial tumor that can be associated with any type of gestational event, most often a complete hydatidiform mole (CM). CM occur in about one per 1000 pregnancies, and about 5-20% of CM progress to invasive moles or choriocarcinoma. Several molecular studies have been done to establish the expression of tumor-associated proteins in choriocarcinoma. In the p53 pathway, overexpression of the p53 protein and the p53-associated protein, MDM2, have been detected. Synergistic upregulation of c-MYC, c-ERB-2, c-FMS, and BCL-2 oncoproteins have also been suggested to have an important role in the pathogenesis of choriocarcinoma. Moreover, choriocarcinomas have been shown to express increased concentrations of MMP and decreased concentrations of TIMP to help with tumor invasion and metastasis.

[Genes]
  p53 (overexpression) (tumor protein p53)
  MdM2 (overexpression) (MDM2 proto-oncogene)
  EGFR (overexpression) (epidermal growth factor receptor)
  c-MYC (overexpression) (MYC proto-oncogene, bHLH transcription factor)
  ERBB2 (overexpression) (erb-b2 receptor tyrosine kinase 2)
  c-FMS (overexpression) (colony stimulating factor 1 receptor)
  Bcl-2 (overexpression) (BCL2 apoptosis regulator)
  MMP-1 (overexpression) (matrix metallopeptidase 1)
  MMP-2 (overexpression) (matrix metallopeptidase 2)

[Drugs]
  Methotrexate sodium
  Vinblastine sulfate
  Bleomycin sulfate

[Classification]
  Human diseases in ICD-11 classification > 02 Neoplasms > Malignant neoplasms, except primary neoplasms of lymphoid, haematopoietic, central nervous system or related tissues > Malignant neoplasms, stated or presumed to be primary, of specified sites, except of lymphoid, haematopoietic, central nervous system or related tissues > Malignant neoplasms of female genital organs > 2C75  Malignant neoplasms of placenta
  Tumor markers [br08442.html]

[Cross-references]
  ICD-11: 2C75
  MeSH: D002822

[References]
  Shih IeM. Gestational trophoblastic neoplasia--pathogenesis and potential therapeutic targets. Lancet Oncol 8:642-50 (2007) PMID:17613426 [description, gene, tumor type]
  Li HW et al. Current understandings of the molecular genetics of gestational trophoblastic diseases. Placenta 23:20-31 (2002) doi:10.1053/plac.2001.0744
  Garner EI et al. Gestational trophoblastic disease. Clin Obstet Gynecol 50:112-22 (2007) PMID:17304028 [gene, tumor type]
